CATSPERT (amyotrophic lateral sclerosis 2 (juvenile) chromosome region, candidate 11)
Signalling relations curated in SPIKE. Organism: Homo sapiens.

- Interacts with: ZNRD2 (IP) [PMID 16189514]; VCL (IP) [PMID 16189514]; VIM (IP) [PMID 16189514]; TEX11 (IP) [PMID 16713569]; MCM6 (IP) [PMID 16189514]